Pathway figure: Kyoto Encyclopedia of Genes and Genomes pathway map illustrating ‘hsa05200: Pathways in cancer’, as identified by pathway enrichment analysis using the Database for Annotation, Visualization and Integrated Discovery
Paper: Downregulation of miR-486-5p in papillary thyroid carcinoma tissue: A study based on microarray and miRNA sequencing. Dong-Yue Wen, et al. Mol Med Rep. 2018 Sep;18(3):2631-2642. PMC6102695, F7
Possible Homo sapiens genes, matched automatically to the figure's text: ATHS, HAL, KMO, BAD

Caption: Kyoto Encyclopedia of Genes and Genomes pathway map illustrating ‘hsa05200: Pathways in cancer’, as identified by pathway enrichment analysis using the Database for Annotation, Visualization and Integrated Discovery. Enriched target genes of miR-486-5p are shown in red. miR, microRNA.
